Events in order:
1. Molecular initiating event: Activation, Nicotinic acetylcholine receptor [molecular level]
2. Key event: Increase, Mitochondrial dysfunction [cellular level]
3. Key event: Decrease of neuronal network function [organ level]
4. Key event: Impairment, Learning and memory [individual level]
5. Key event: Abnormal, Roll change within caste [population level]
6. Key event: Reduced, Brood care [population level]
7. Adverse outcome: impaired, Larval development [population level]
8. Adverse outcome: Death/Failure, Colony [population level]

Causal links:
- Activation, Nicotinic acetylcholine receptor -> Increase, Mitochondrial dysfunction (adjacent)
- Increase, Mitochondrial dysfunction -> Decrease of neuronal network function (adjacent)
- Decrease of neuronal network function -> Impairment, Learning and memory (adjacent)
- Impairment, Learning and memory -> Abnormal, Roll change within caste (adjacent)
- Abnormal, Roll change within caste -> Reduced, Brood care (adjacent)
- Reduced, Brood care -> impaired, Larval development (adjacent)
- impaired, Larval development -> Death/Failure, Colony (adjacent)

Taxa (evidence): Honey bee

Name: Nicotinic acetylcholine receptor activation contributes to abnormal role change within the worker bee caste leading to colony death failure 1
Adverse outcome pathway 78, AOP-Wiki. Short name: nAChR activation - colony death/failure2

Evidence for chemical initiation (Activation, Nicotinic acetylcholine receptor):
Text from LaLone et al. (2017) Weight of evidence evaluation of a network of adverse outcome pathways linking activaiton of the nicotinic acetylcholine receptor in honey bees to colony death. Science of the Total Environment 584-585, 751-775:
"The nicotinoids and neonicotinoids are both agonists of the nAChR
(Tomizawa and Casida, 2003); however, neonicotinoids are the primary
chemicals considered in the AOPs relevant to bees.
The potency of a nAChR agonist is dependent on the receptor subunit
composition, structurally important amino acid residues at the
binding site, and the ionization status of the chemical at physiological
pH (Tomizawa and Casida, 2003; Dani and Bertrand, 2007). For example,
nicotine is a classical vertebrate nAChR agonist; however, it has relatively
low affinity (and insecticidal activity) for the invertebrate
nAChR. Due to ionization, nicotine is poor at passing though the ion-impermeable
barrier surrounding the insect central nervous system(CNS;
Tomizawa and Casida, 2003). Conversely, non-ionizable neonicotinoids
readily translocate into the insect CNS and have high affinity for the
nAChR (e.g., Drosophila nAChR IC50 4.6 nM imidacloprid), with limited
or no binding activity to vertebrate nAChR (Tomizawa and Casida,
2003). Various studies have demonstrated that similarities and differences
in key amino acid residues in the ligand binding domain across
species can lead to structural and binding site differences that dictate
chemical interaction with the receptor (Dani and Bertrand, 2007;
Matsuda et al., 2009; Tomizawa and Casida, 2009; Jones and Sattelle,
2010; LaLone et al., 2016). Due to the intended insecticidal action of
neonicotinoids, a growing number of studies have been conducted to
evaluate potential adverse effects in non-target species such as honey
bees exposed to neonicotinoids, particularly imidacloprid, clothianidin,
and thiamethoxam. Some of the results of these studies are included
in subsequent AOP descriptions."